EC 3.1.4.4: phospholipase D (BRENDA) (part 16 of 23)

Source tissue (continued):
- leaf (phospholipase D activity does not change within seven days after TMV infection. After appearance of necrotic lesions and their subsequent expansion there is a tendency for an increase in phospholipase D activity in both the sites of necrosis development and in the leaf regions remote from these sites. Higher enzyme activity in the leaves of healthy plants of the resistant cultivar as compared to the susceptible one); Nicotiana tabacum [Kotel'nikova 2004]
- leukocyte; Homo sapiens [Brandenburg 2014]
- liver; Mus musculus, Homo sapiens [Kim 2007, Brandenburg 2014]
- liver (hepatic stellate cell); Rattus norvegicus [Benitez-Rajal 2006]
- liver (hepatocarcinoma cell culture); Homo sapiens [Huang 2000]
- lung; Sus scrofa, Mus musculus, Cricetulus griseus [Okamura 1994, Kim 2007, Taves 2008]
- lung (isozymes PLD1 and PLD2 during postnatal development: moderate basal level of PLD1 in the lungs at postnatal 1 week, with a gradual increase occurring until week 4. The pattern of PLD2 parallels that of PLD1, although the quantity of PLD2 is markedly less, immunohistochemic analysis, overview); Mus musculus [Moon 2009]
- lung (microvascular endothelial cells); Bos taurus [Steinhour 2008]
- lutein cell; Bos taurus [Lee 2009b]
- lymphocyte; Homo sapiens [Rudge 2009]
- macrophage; Mus musculus [Park 2010]
- macrophage (adhesion of primary neutrophils and monocyte-derived macrohages to fibronectin is accompanied by marked stimulation of enzyme activity. Similarly, adhesion of myeloid-macrophage cell lines to fibronectin, collagen, or plastic results in significant activation. Stimulation of enzyme is rapid and persists for at least 90 min); Homo sapiens [Iyer 2006]
- mast cell; Homo sapiens, Mus musculus [Rudge 2009, Zhu 2015]
- mast cell (peritoneal); Rattus norvegicus [Lu 2004]
- mast cell (transformed bone marrow-derived mast cell line); Mus musculus [Peng 2005]
- MCF-7 cell; Homo sapiens [Alvarez-Breckenridge 2007]
- MDA-MB-231 cell; Homo sapiens [Kang 2009, Lavieri 2010]
- MDA-MB-231 cell (breast cancer cell. Cells exhibit elevated enzyme activity that suppresses TGFbeta signaling. Suppression of enzyme activity or enzyme expression results in increased phosphorylation of Smad2 and Smad3 on sites that get phosphorylated by the TGFbeta receptor and positively regulate TGFbeta signaling and in suppression of phosphorylation on sites that are phosphorylated by MAP kinase and negatively regulate TGFbeta signaling. Suppression of enzyme activy also leads to increased expression of the cyclin-dependent kinase inhibitors p21Cip1 and p27Kip1); Homo sapiens [Gadir 2007]
- MG-63 cell (osteoblast-like cells); Homo sapiens [Fang 2010]
- microglia; Rattus norvegicus [Brandenburg 2008]
- MIN6-N8 cell; Homo sapiens [Ma 2010]
- muscle; Paralichthys olivaceus [Jeon 2008]
- myoblast; Rattus norvegicus [Jaafar 2011]
- myoblast (skeletal); Rattus norvegicus [Komati 2005]
- myocardium; Homo sapiens [Kurz 2004a]
- myocardium (atrial); Homo sapiens [Kurz 2004b]
- myocyte (ear artery myocyte); Oryctolagus cuniculus [Albert 2005]
- NBT-II cell; Rattus norvegicus [Nagasaki 2008]
- neuron; Mus musculus, Homo sapiens, Rattus norvegicus [Kanaho 2009, Glitsch 2010]
- neuron (from abdominal ganglia); Aplysia kurodai [Kawasaki 2008]
- neutrophil; Rattus norvegicus, Homo sapiens [Kuan 2005, Tou 2005, El Azreq 2010]
- neutrophil (C5 anaphylatoxin-stimulated primary neutrophils); Mus musculus, Homo sapiens [Issuree 2009]
- neutrophil (PLD1 isthe major isoform); Homo sapiens [Cadwallader 2004]
- neutrophil (expression of all four PLD1 variants: a, b, a2, and b2, as well as the a, but not the b, variant of PLD2); Homo sapiens [di Fulvio 2005]
- NIH-3T3 cell; Mus musculus [Kim 2006a, Lee 2005, Rudge 2009, Lee 2009b]
- NIH-3T3 cell (phospholipase D activity is elevated in hepatitis C virus core protein-transformed NIH3T3 mouse fibroblast cells); Mus musculus [Kim 2004b]
- notochord; Danio rerio [Zeng 2009]
- osteoblast; Homo sapiens [Lee 2009b, Fang 2010]
- osteoblast (calvarial osteoblastic cell); Rattus norvegicus [Lee 2009b]
- ovary; Mus musculus [Kim 2007]
- OVCAR-3 cell; Homo sapiens [Chae 2008, Knoepp 2008]
- pancreas; Mus musculus [Kim 2007]
- pancreatic beta cell; Homo sapiens [Ma 2010]
- PC-12 cell; Rattus norvegicus [Rudge 2009]
- PC-12K cell; Homo sapiens [Knoepp 2008]
- peripheral blood; Homo sapiens [Brandenburg 2014]
- photoreceptor cell; Drosophila melanogaster [Thakur 2016]
- placenta; Homo sapiens [Hodgkin 1999, Vinggaard 1995]
- PLB-985 cell; Homo sapiens [El Azreq 2010]
- pollen (from cv. Samsun); Nicotiana tabacum [Pleskot 2010]
- pollen tube; Nicotiana tabacum [Pleskot 2010]
- pollen tube (PLD activity is constitutive during pollen tube growth); Nicotiana tabacum [Zonia 2004]
- pyloric caecum; Paralichthys olivaceus [Jeon 2008]
- RAW-264.7 cell; Mus musculus [Park 2010]
- RBL-2H3 cell (stimulation of RBL-2H3 cells with ionimycin triggers phospholipase D2 translocation from plasma membrane to intracellular compartments and the release of exosomes); Rattus norvegicus [Laulagnier 2004]
- retina (localized to photoreceptor cell body); Drosophila melanogaster [LaLonde 2005]
- retina (photoreceptor rod outer segment); Bos taurus [Salvador 1998]
- rhizodermis (root of growing seedling, accumulation of enzyme in the root cap and the rhizodermis. Expression in the rhizodermis is considerably higher in trichoblasts before and during root hair formation and growth); Arabidopsis thaliana [Novak 2018]
- root; Triticum turgidum subsp. durum, Jatropha curcas, Arabidopsis thaliana [Navari-Izzo 2006, Liu 2010, Hong 2009b]
- root (PLDalpha); Helianthus annuus [Moreno-Perez 2010]
- root (expression is 1000fold higher than that of isoenzyme PLDalpha3); Arabidopsis thaliana [Hong 2008a]
- root (expression is 1000fold lower than that of isoenzyme PLDalpha1); Arabidopsis thaliana [Hong 2008a]
- root (isoform PLDbeta1); Oryza sativa [Li 2007]
- root (localization of isozyme pLDzeta2 in epidermal cells in the distal root elongation zone and lateral root cap cells adjacent to them); Arabidopsis thaliana [Taniguchi 2010]
- root (quantitative profiling of molecular species of polar glycerolipids. In response to phosphorus starvation, concentration of phospholipids is decreased and that of galactolipids is increased); Arabidopsis thaliana [Li 2006]
- root (root of growing seedling, accumulation of enzyme in the root cap and the rhizodermis); Arabidopsis thaliana [Novak 2018]
- rosette (quantitative profiling of molecular species of polar glycerolipids. In response to phosphorus starvation, concentration of phospholipids is decreased and that of galactolipids is increased); Arabidopsis thaliana [Li 2006]
- seed; Arachis hypogaea, Brassica napus, Brassica juncea, Helianthus annuus [Heller 1974, Novotna 1999, Nakazawa 2006, Khatoon 2007, Abdelkafi 2011]
- seed (PLDalpha); Helianthus annuus [Moreno-Perez 2010]
- seed (isoform PLDbeta1, immature seed); Oryza sativa [Li 2007]
- seed (weak expression of PLDalpha); Jatropha curcas [Liu 2010]
- seed coat; Oryza sativa [Ueki 1995]
- seedling; Arabidopsis thaliana, Avena sativa [Motes 2005, Kabachevskaya 2004, Hong 2009b, Taniguchi 2010]
- seedling (activity is higher in etiolated oat seedlings than in green seedlings. White and red light exposure inhibits enzyme activity in etiolated seedlings. Phospholipase D activity is regulated by light with involvement of phytochrome photoreceptor and associated with photosynthesis process); Avena sativa [Kabachevskaya 2006]
- seedling (enzyme activity is higher in etiolated seedling than in green seedling. White and red light exposure inhibit enzyme activity in etiolated seedling, far-red light eliminates red-light-induced decrease in activity); Avena sativa [Kabachevskaya 2006]
- seedling (isoenzyme PLD-A); Papaver somniferum [Oblozinsky 2005]
- seedling (isoenzyme PLD-B); Papaver somniferum [Oblozinsky 2005]
- silique (expression is 1000fold higher than that of isoenzyme PLDalpha3); Arabidopsis thaliana [Hong 2008a]
- silique (expression is 1000fold lower than that of isoenzyme PLDalpha1); Arabidopsis thaliana [Hong 2008a]
- skeletal muscle; Homo sapiens [Brandenburg 2014]
- skeletal muscle (LยดPLD1 and PLD2 are localized to the Z-band in the skeletal muscle, a critical site of mechanical force transmission); Mus musculus [Hornberger 2006]
- skeletal muscle (isoforms PLD1 and PLD2 are localized to the z-band of skeletal muscle); Mus musculus [Hornberger 2006]
- skin; Homo sapiens [Rudge 2009]
- SNU-484 cell (stomach cancer cell); Homo sapiens [Cho 2007]
- spermatozoon; Bos taurus [Cohen 2004]
- spike (isoform PLDbeta1); Oryza sativa [Li 2007]
- spleen; Mus musculus, Homo sapiens [Kim 2007, Brandenburg 2014]
- stem; Arabidopsis thaliana, Jatropha curcas [Wang 2001b, Liu 2010]
- stem (expression is 1000fold higher than that of isoenzyme PLDalpha3); Arabidopsis thaliana [Hong 2008a]
- stem (expression is 1000fold lower than that of isoenzyme PLDalpha1); Arabidopsis thaliana [Hong 2008a]
- stem (high expression level of PLDalpha); Helianthus annuus [Moreno-Perez 2010]
- stem (isoform PLDbeta1); Oryza sativa [Li 2007]
- stomach; Homo sapiens, Mus musculus, Paralichthys olivaceus [Cho 2007, Kim 2007, Jeon 2008]
- stratum corneum; Homo sapiens [Rudge 2009]
- stromal cell; Homo sapiens [Yoon 2005]
- synovial tissue; Homo sapiens [Brandenburg 2014]
- T-98G cell (a glioma cell line); Homo sapiens [Park 2009]
- T-lymphocyte (peripheral); Homo sapiens [Chien 2004]
- T-lymphocyte (whereas PLD2 is expressed at the plasma membranes of lymphocytes, PLD1 is expressed on intracellular vesicles. PLD1 resides on the same vesicles as Rap1, is delivered along with Rap1 to the plasma membranes of stimulated T cells, and is required for Rap1 activation and T-cell adhesion); Homo sapiens [Mor 2009]
- TBY-2 cell; Nicotiana tabacum [Pejchar 2008]
- testis; Rattus norvegicus, Mus musculus [Ueda 2005, Kim 2007]
- thalamus (immunostaining weaker than in granule cell or vomeronasal nerve); Mus musculus [Egertova 2008]
- thymocyte; Rattus norvegicus [Benzaria 2007]
- U-373MG cell (a glioma cell line); Homo sapiens [Park 2009]
- U-87MG cell; Homo sapiens [Ahn 2006]
- U-87MG cell (a glioma cell line); Homo sapiens [Park 2009]
- U-87MG cell (astroglioma cell); Homo sapiens [Ahn 2006]
- U-937 cell; Homo sapiens [Sethu 2008]
- umbilical vein endothelial cell; Homo sapiens [Webb 2010]
- UMR-106 cell; Rattus norvegicus [Singh 2005]
- uterus; Mus musculus [Kim 2007]
- vascular endothelial cell; Bos taurus [Steinhour 2008]
- vascular endothelial cell (PLD1); Rattus norvegicus [Moon 2008]
- vascular endothelial cell (from pulmonary artery); Bos taurus [Peltz 2009]
- venom; Loxosceles intermedia [Appel 2008]
- vomeronasal nerve (intense immunoreactivity); Mus musculus [Egertova 2008]

References:
[Heller 1974] Heller, M.; Mozes, N.; Peri, I.; Maes, E. Phospholipase D from peanut seeds. Final purification and some properties of the enzyme (1974), Biochim. Biophys. Acta, 369, 397-410.
[Hodgkin 1999] Hodgkin, M.N.; Clark, J.M.; Rose, S.; Saqib, K.; Wakelam, M.J. Characterization of the regulation of phospholipase D activity in the detergent-insoluble fraction of HL60 cells by protein kinase C and small G-proteins (1999), Biochem. J., 339, 87-93.
[Vinggaard 1995] Vinggaard, A.M.; Hansen, H.S. Characterization and partial purification of phospholipase D from human placenta (1995), Biochim. Biophys. Acta, 1258, 169-176.
[Ueki 1995] Ueki, J.; Morioka, S.; Komari, T.; Kumashiro, T. Purification and characterization of phospholipase D (PLD) from rice (Oryza sativa L.) and cloning of cDNA for PLD from rice and maize (Zea mays L.) (1995), Plant Cell Physiol., 36, 903-914.
[Okamura 1994] Okamura, S.; Yamashita, S. Purification and characterization of phosphatidylcholine phospholipase D from pig lung (1994), J. Biol. Chem., 269, 31207-31213.
[Salvador 1998] Salvador, G.A.; Giusto, N.M. Characterization of phospholipase D activity in bovine photoreceptor membranes (1998), Lipids, 33, 853-860.
[Novotna 1999] Novotna, Z.; Kas, J.; Daussant, J.; Sajdok, J.; Valentova, O. Purification and characterisation of rape seed phospholipase D (1999), Plant Physiol. Biochem., 37, 531-537.
[Kurz 2004a] Kurz, T.; Kemken, D.; Mier, K.; Weber, I.; Richardt, G. Human cardiac phospholipase D activity is tightly controlled by phosphatidylinositol 4,5-bisphosphate (2004), J. Mol. Cell. Cardiol., 36, 225-232.
[Huang 2000] Huang, Y.; Zhang, X.Y.; Liu, F.; Chen, H.L. Regulation of phospholipase D from human hepatocarcinoma cell line by purine nucleotides and protein kinase A (2000), Mol. Cell. Biochem., 207, 3-8.
[Wang 2001b] Wang, C.; Wang, X. A novel phospholipase D of Arabidopsis that is activated by oleic acid and associated with the plasma membrane (2001), Plant Physiol., 127, 1102-1112.
[Lu 2004] Lu, Y.B.; Wu, M.; Zhou, H.L. Changes of phospholipase D activity of rat peritoneal mast cells in degranulation (2004), Acta Pharmacol. Sin., 25, 104-109.
[Kuan 2005] Kuan, Y.H.; Lin, R.H.; Tsao, L.T.; Chen, Y.L.; Tzeng, C.C.; Wang, J.P. Inhibition of phospholipase D activation by CYL-26z in formyl peptide-stimulated neutrophils involves the blockade of RhoA activation (2005), Biochem. Pharmacol., 70, 901-910.
[Oblozinsky 2005] Oblozinsky, M.; Ulbrich-Hofmann, R.; Bezakova, L. Head group specificity of phospholipase D isoenzymes from poppy seedlings (Papaver somniferum L.) (2005), Biotechnol. Lett., 27, 181-185.
[Kim 2006a] Kim, J.; Lee, Y.H.; Kwon, T.K.; Chang, J.S.; Chung, K.C.; Min, D.S. Phospholipase D prevents etoposide-induced apoptosis by inhibiting the expression of early growth response-1 and phosphatase and tensin homologue deleted on chromosome 10 (2006), Cancer Res., 66, 784-793.
[Tou 2005] Tou, J.S.; Gill, J.S. Lysophosphatidic acid increases phosphatidic acid formation, phospholipase D activity and degranulation by human neutrophils (2005), Cell. Signal., 17, 77-82.
[Chien 2004] Chien, E.J.; Chen, C.C.; Chien, C.H.; Yeh, T.P.; Lu, L.M. Activation and up-regulation of phospholipase D expression by lipopolysaccharide in human peripheral T cells (2004), Chin. J. Physiol., 47, 203-209.
[Cohen 2004] Cohen, G.; Rubinstein, S.; Gur, Y.; Breitbart, H. Crosstalk between protein kinase A and C regulates phospholipase D and F-actin formation during sperm capacitation (2004), Dev. Biol., 267, 230-241.
[Cadwallader 2004] Cadwallader, K.A.; Uddin, M.; Condliffe, A.M.; Cowburn, A.S.; White, J.F.; Skepper, J.N.; Ktistakis, N.T.; Chilvers, E.R. Effect of priming on activation and localization of phospholipase D-1 in human neutrophils (2004), Eur. J. Biochem., 271, 2755-2764.
[Kim 2004b] Kim, J.; Choi, B.H.; Jang, K.L.; Min do, S. Phospholipase D activity is elevated in hepatitis C virus core protein-transformed NIH3T3 mouse fibroblast cells (2004), Exp. Mol. Med., 36, 454-460.
[Ahn 2006] Ahn, B.H.; Min, G.; Bae, Y.S.; Min do, S. Phospholipase D is activated and phosphorylated by casein kinase-II in human U87 astroglioma cells (2006), Exp. Mol. Med., 38, 55-62.
[Laulagnier 2004] Laulagnier, K.; Grand, D.; Dujardin, A.; Hamdi, S.; Vincent-Schneider, H.; Lankar, D.; Salles, J.P.; Bonnerot, C.; Perret, B.; Record, M. PLD2 is enriched on exosomes and its activity is correlated to the release of exosomes (2004), FEBS Lett., 572, 11-14.
[Yoon 2005] Yoon, M.S.; Koo, J.B.; Hwang, J.H.; Lee, K.S.; Han, J.S. Activation of phospholipase D by 8-Br-cAMP occurs thrpugh novel pathway involving Src, Ras, and ERK in human endometrial stromal cells (2005), FEBS Lett., 579, 5635-5642.
[LaLonde 2005] LaLonde, M.M.; Janssens, H.; Rosenbaum, E.; Choi, S.Y.; Gergen, J.P.; Colley, N.J.; Stark, W.S.; Frohman, M.A. Regulation of phototransduction responsiveness and retinal degeneration by a phospholipase D-generated signaling lipid (2005), J. Cell Biol., 169, 471-479.
[Lee 2005] Lee, J.S.; Kim, J.H.; Jang, I.H.; Kim, H.S.; Han, J.M.; Kazlauskas, A.; Yagisawa, H.; Suh, P.G.; Ryu, S.H. Phosphatidylinositol (3,4,5)-triphosphate specifically interacts with the phox homology domain of phospholipase D1 and stimulates its activity (2005), J. Cell Sci., 118, 4405-4413.
[Peng 2005] Peng, Z.; Beaven, M.A. An essential role for phospholipase D in the activation of protein kinase C and degranulation in mast cells (2005), J. Immunol., 174, 5201-5208.
[di Fulvio 2005] di Fulvio, M.; Gomez-Cambronero, J. Phospholipase D (PLD) gene expression in human neutrophils and HL-60 differentiation (2005), J. Leukocyte Biol., 77, 999-1007.
[Kurz 2004b] Kurz, T.; Kemken, D.; Mier, K.; Weber, I.; Richardt, G. Human cardiac phospholipase D activity is tightly controlled by phosphatidylinositol 4,5-bisphosphate (2004), J. Mol. Cell. Cardiol., 36, 207-211.
[Albert 2005] Albert, A.P.; Piper, A.S.; Large, W.A. Role of phospholipase D and diacylglycerol in activating constitutive TRPC-like cation channels in rabbit ear artery myocytes (2005), J. Physiol., 566, 769-780.
[Kabachevskaya 2006] Kabachevskaya, A.M.; Liakhnovich, G.V.; Kisel, M.A.; Volotovski, I.D. Red/far-red light modulates phospholipase D activity in oat seedlings: Relation of enzyme photosensitivity to photosynthesis (2006), J. Plant Physiol., 164, 108-110.
[Ueda 2005] Ueda, N.; Okamoto, Y.; Morishita, J. N-acylphosphatidylethanolamine-hydrolyzing phospholipase D: a novel enzyme of the beta-lactamase fold family releasing anandamide and other N-acylethanolamines (2005), Life Sci., 77, 1750-1758.
[Singh 2005] Singh, A.T.K.; Frohman, M.A.; Stern, P.H. Parathyroid hormone stimulates phosphatidylethanolamine hydrolysis by phospholipase D in osteoblastic cells (2005), Lipids, 40, 1135-1140.
[Komati 2005] Komati, H.; Naro, F.; Mebarek, S.; de Arcangelis, V.; Adamo, S.; Lagarde, M.; Prigent, A.F.; Nemoz, G. Phospholipase D is involved in myogenic differentiation though remodeling of actin cytoskeleton (2005), Mol. Biol. Cell, 16, 1232-1244.
[Zonia 2004] Zonia, L.; Munnik, T. Osmotically induced cell swelling versus cell shrinking elicits specific changes in phospholipid signals in tobacco pollen tubes (2004), Plant Physiol., 134, 813-823.
[Hornberger 2006] Hornberger, T.A.; Chu, W.K.; mak, Y.W.; Hsiung, J.W.; Huang, S.A.; Chien, S. The role of phospholipase D and phosphatidic acid in the mechanical activation of mTOR signaling in skeletal muscle (2006), Proc. Natl. Acad. Sci. USA, 103, 4741-4746.
[Nakazawa 2006] Nakazawa, Y.; Sato, H.; Uchino, M.; Takano, K. Purification, characterization and cloning of phospholipase D from peanut seeds (2006), Protein J., 25, 212-223.
[Motes 2005] Motes, C.M.; Pechter, P.; Yoo, C.M.; Wang, Y.S.; Chapman, K.D.; Blancaflor, E.B. Differential effects of two phospholipase D inhibitors, 1-butanol and N-acylethanolamine, on in vivo cytoskeletal organization and Arabidopsis seedling growth (2005), Protoplasma, 226, 109-123.
[Kotel'nikova 2004] Kotel'nikova, I.M.; Nekrasov, E.V.; Krylov, A.V. Effect of tobacco mosaic virus on phospholipid content and phospholipase D activity in tobacco leaves (2004), Russ. J. Plant Physiol., 51, 63-69.
[Kabachevskaya 2004] Kabachevskaya, E.M.; Lyakhnovich, G.V.; Volotovskii, I.D. Regulation of phospholipase D activity by light and phytohormones in oat seedlings (2004), Russ. J. Plant Physiol., 51, 769-773.
[Benitez-Rajal 2006] Benitez-Rajal, J.; Lorite, M.J.; Burt, A.D.; Day, C.P.; Thompson, M.G. Phospholipase D and extracellular signal-regulated kinase in hepatic stellate cells: effects of platelet-derived growth factor and extracellular nucleotides (2006), Am. J. Physiol. Gastrointest. Liver Physiol., 291, G977-G986.
[Appel 2008] Appel, M.H.; da Silveira, R.B.; Chaim, O.M.; Paludo, K.S.; Silva, D.T.; Chaves, D.M.; da Silva, P.H.; Mangili, O.C.; Senff-Ribeiro, A.; Gremski, W.; Nader, H.B.; Veiga, S.S. Identification, cloning and functional characterization of a novel dermonecrotic toxin (phospholipase D) from brown spider (Loxosceles intermedia) venom (2008), Biochim. Biophys. Acta, 1780, 167-178.
[Cho 2007] Cho, J.H.; Hong, S.K.; Kim, E.Y.; Park, S.Y.; Park, C.H.; Kim, J.M.; Kwon, O.J.; Kwon, S.J.; Lee, K.S.; Han, J.S. Overexpression of phospholipase D suppresses taxotere-induced cell death in stomach cancer cells (2007), Biochim. Biophys. Acta, 1783, 912-923.
[Kim 2007] Kim, H.; Lee, J.; Kim, S.; Shin, M.K.; Min, d.o.S.; Shin, T. Differential expression of phospholipases D1 and D2 in mouse tissues (2007), Cell Biol. Int., 31, 148-155.
[Gadir 2007] Gadir, N.; Lee, E.; Garcia, A.; Toschi, A.; Foster, D.A. Suppression of TGFbeta signaling by phospholipase D (2007), Cell Cycle, 6, 2840-2845.
[Li 2007] Li, G.; Lin, F.; Xue, H.W. Genome-wide analysis of the phospholipase D family in Oryza sativa and functional characterization of PLD beta 1 in seed germination (2007), Cell Res., 17, 881-894.
[Alvarez-Breckenridge 2007] Alvarez-Breckenridge, C.A.; Waite, K.A.; Eng, C. PTEN regulates phospholipase D and phospholipase C (2007), Hum. Mol. Genet., 16, 1157-1163.
[Khatoon 2007] Khatoon, H.; Talat, S.; Younus, H. Identification and partial characterization of a highly active and stable phospholipase D from Brassica juncea seeds (2007), Int. J. Biol. Macromol., 40, 232-236.
[Egertova 2008] Egertova, M.; Simon, G.M.; Cravatt, B.F.; Elphick, M.R. Localization of N-acyl phosphatidylethanolamine phospholipase D (NAPE-PLD) expression in mouse brain: A new perspective on N-acylethanolamines as neural signaling molecules (2008), J. Comp. Neurol., 506, 604-615.
[Iyer 2006] Iyer, S.S.; Agrawal, R.S.; Thompson, C.R.; Thompson, S.; Barton, J.A.; Kusner, D.J. Phospholipase D1 regulates phagocyte adhesion (2006), J. Immunol., 176, 3686-3696.
[Benzaria 2007] Benzaria, A.; Meskini, N.; Dubois, M.; Nemoz, G.; Lagarde, M.; Prigent, A.F. Phospholipase D as a potential target for the antiproliferative effects of polyunsaturated fatty acids in rat thymocytes (2007), J. Nutr. Biochem., 18, 228-235.
[Navari-Izzo 2006] Navari-Izzo, F.; Cestone, B.; Cavallini, A.; Natali, L.; Giordani, T.; Quartacci, M.F. Copper excess triggers phospholipase D activity in wheat roots (2006), Phytochemistry, 67, 1232-1242.
[Li 2006] Li, M.; Welti, R.; Wang, X. Quantitative profiling of Arabidopsis polar glycerolipids in response to phosphorus starvation. Roles of phospholipases D zeta1 and D zeta2 in phosphatidylcholine hydrolysis and digalactosyldiacylglycerol accumulation in phosphorus-starved plants (2006), Plant Physiol., 142, 750-761.
[Nagasaki 2008] Nagasaki, A.; Inotsume, K.; Kanada, M.; Uyeda, T.Q. Phospholipase D is essential for keratocyte-like migration of NBT-II cells (2008), Cell Struct. Funct., 33, 27-33.
[Jeon 2008] Jeon, S.J.; Kim, M.S.; Ahn, S.J.; Seo, J.S.; Lim, S.U.; Sung, J.H.; Kim, N.Y.; Jeong, H.D.; Lee, H.H.; Chung, J.K. Cloning and characterization of phospholipase D from olive flounder (Paralichthys olivaceus) (2008), Fish Shellfish Immunol., 24, 542-550.
[Sethu 2008] Sethu, S.; Mendez-Corao, G.; Melendez, A.J. Phospholipase D1 plays a key role in TNF-alpha signaling (2008), J. Immunol., 180, 6027-6034.
[Chae 2008] Chae, Y.C.; Kim, J.H.; Kim, K.L.; Kim, H.W.; Lee, H.Y.; Heo, W.D.; Meyer, T.; Suh, P.G.; Ryu, S.H. Phospholipase D activity regulates integrin-mediated cell spreading and migration by inducing GTP-Rac translocation to the plasma membrane (2008), Mol. Biol. Cell, 19, 3111-3123.
[Hong 2008a] Hong, Y.; Pan, X.; Welti, R.; Wang, X. Phospholipase Dalpha3 is involved in the hyperosmotic response in Arabidopsis (2008), Plant Cell, 20, 803-816.
[Taves 2008] Taves, J.; Rastedt, D.; Canine, J.; Mork, D.; Wallert, M.A.; Provost, J.J. Sodium hydrogen exchanger and phospholipase D are required for alpha1-adrenergic receptor stimulation of metalloproteinase-9 and cellular invasion in CCL39 fibroblasts (2008), Arch. Biochem. Biophys., 477, 60-66.
[Rudge 2009] Rudge, S.A.; Wakelam, M.J. Inter-regulatory dynamics of phospholipase D and the actin cytoskeleton (2009), Biochim. Biophys. Acta, 1791, 856-861.
[Lee 2009b] Lee, C.S.; Kim, K.L.; Jang, J.H.; Choi, Y.S.; Suh, P.G.; Ryu, S.H. The roles of phospholipase D in EGFR signaling (2009), Biochim. Biophys. Acta, 1791, 862-868.
[Kanaho 2009] Kanaho, Y.; Funakoshi, Y.; Hasegawa, H. Phospholipase D signalling and its involvement in neurite outgrowth (2009), Biochim. Biophys. Acta, 1791, 898-904.
[Park 2009] Park, M.H.; Ahn, B.H.; Hong, Y.K.; Min, D.S. Overexpression of phospholipase D enhances matrix metalloproteinase-2 expression and glioma cell invasion via protein kinase C and protein kinase A/NF-kappaB/Sp1-mediated signaling pathways (2009), Carcinogenesis, 30, 356-365.
[Pejchar 2008] Pejchar, P.; Pleskot, R.; Schwarzerova, K.; Martinec, J.; Valentova, O.; Novotna, Z. Aluminum ions inhibit phospholipase D in a microtubule-dependent manner (2008), Cell Biol. Int., 32, 554-556.
[Park 2010] Park, S.Y.; Cho, J.H.; Ma, W.; Choi, H.J.; Han, J.S. Phospholipase D2 acts as an important regulator in LPS-induced nitric oxide synthesis in Raw 264.7 cells (2010), Cell. Signal., 22, 619-628.
[Zeng 2009] Zeng, X.X.; Zheng, X.; Xiang, Y.; Cho, H.P.; Jessen, J.R.; Zhong, T.P.; Solnica-Krezel, L.; Brown, H.A. Phospholipase D1 is required for angiogenesis of intersegmental blood vessels in zebrafish (2009), Dev. Biol., 328, 363-376.
[Kang 2009] Kang, D.W.; Lee, J.Y.; Oh, D.H.; Park, S.Y.; Woo, T.M.; Kim, M.K.; Park, M.H.; Jang, Y.H.; Min, d.o..S. Triptolide-induced suppression of phospholipase D expression inhibits proliferation of MDA-MB-231 breast cancer cells (2009), Exp. Mol. Med., 41, 678-685.
[Issuree 2009] Issuree, P.D.; Pushparaj, P.N.; Pervaiz, S.; Melendez, A.J. Resveratrol attenuates C5a-induced inflammatory responses in vitro and in vivo by inhibiting phospholipase D and sphingosine kinase activities (2009), FASEB J., 23, 2412-2424.
[Glitsch 2010] Glitsch, M.D. Activation of native TRPC3 cation channels by phospholipase D (2010), FASEB J., 24, 318-325.
[Peltz 2009] Peltz, A.; Sherwani, S.I.; Kotha, S.R.; Mazerik, J.N.; O'Connor Butler, E.S.; Kuppusamy, M.L.; Hagele, T.; Magalang, U.J.; Kuppusamy, P.; Marsh, C.B.; Parinandi, N.L. Calcium and calmodulin regulate mercury-induced phospholipase D activation in vascular endothelial cells (2009), Int. J. Toxicol., 28, 190-206.
[Fang 2010] Fang, M.; Olivares-Navarrete, R.; Wieland, M.; Cochran, D.L.; Boyan, B.D.; Schwartz, Z. The role of phospholipase D in osteoblast response to titanium surface microstructure (2010), J. Biomed. Mater. Res. A, 93, 897-909.
[El Azreq 2010] El Azreq, M.A.; Garceau, V.; Harbour, D.; Pivot-Pajot, C.; Bourgoin, S.G. Cytohesin-1 regulates the Arf6-phospholipase D signaling axis in human neutrophils: impact on superoxide anion production and secretion (2010), J. Immunol., 184, 637-649.
[Moon 2008] Moon, C.; Kim, H.; Kim, S.; Lee, Y.; Shin, M.K.; Min, d.o..S.; Shin, T. Transient expression of phospholipase D1 during heart development in rats (2008), J. Vet. Med. Sci., 70, 411-413.
[Moon 2009] Moon, C.; Jeong, J.; Shin, M.K.; Min, d.o..S.; Shin, T. Expression of phospholipase D isozymes in mouse lungs during postnatal development (2009), J. Vet. Med. Sci., 71, 965-968.
[Liu 2010] Liu, B.; Yao, L.; Wang, W.; Gao, J.; Chen, F.; Wang, S.; Xu, Y.; Tang, L.; Jia, Y. Molecular cloning and characterization of phospholipase D from Jatropha curcas (2010), Mol. Biol. Rep., 37, 939-946.
[Steinhour 2008] Steinhour, E.; Sherwani, S.I.; Mazerik, J.N.; Ciapala, V.; O'Connor Butler, E.; Cruff, J.P.; Magalang, U.; Parthasarathy, S.; Sen, C.K.; Marsh, C.B.; Kuppusamy, P.; Parinandi, N.L. Redox-active antioxidant modulation of lipid signaling in vascular endothelial cells: vitamin C induces activation of phospholipase D through phospholipase A2, lipoxygenase, and cyclooxygenase (2008), Mol. Cell. Biochem., 315, 97-112.
[Webb 2010] Webb, L.M.; Arnholt, A.T.; Venable, M.E. Phospholipase D modulation by ceramide in senescence (2010), Mol. Cell. Biochem., 337, 153-158.
[Mor 2009] Mor, A.; Wynne, J.P.; Ahearn, I.M.; Dustin, M.L.; Du, G.; Philips, M.R. Phospholipase D1 regulates lymphocyte adhesion via upregulation of Rap1 at the plasma membrane (2009), Mol. Cell. Biol., 29, 3297-3306.
[Knoepp 2008] Knoepp, S.M.; Chahal, M.S.; Xie, Y.; Zhang, Z.; Brauner, D.J.; Hallman, M.A.; Robinson, S.A.; Han, S.; Imai, M.; Tomlinson, S.; Meier, K.E. Effects of active and inactive phospholipase D2 on signal transduction, adhesion, migration, invasion, and metastasis in EL4 lymphoma cells (2008), Mol. Pharmacol., 74, 574-584.
[Kawasaki 2008] Kawasaki, S.; Watanabe, S.; Kimura, S.; Fujita, R.; Ochiai, J.; Sasaki, K. Regulation of dopamine-induced Na+ current response by small G-protein RhoB or C and phospholipase D in Aplysia neurons (2008), Neurosci. Res., 60, 147-155.
[Brandenburg 2008] Brandenburg, L.O.; Konrad, M.; Wruck, C.; Koch, T.; Pufe, T.; Lucius, R. Involvement of formyl-peptide-receptor-like-1 and phospholipase D in the internalization and signal transduction of amyloid beta 1-42 in glial cells (2008), Neuroscience, 156, 266-276.
[Hong 2009b] Hong, Y.; Devaiah, S.P.; Bahn, S.C.; Thamasandra, B.N.; Li, M.; Welti, R.; Wang, X. Phospholipase D epsilon and phosphatidic acid enhance Arabidopsis nitrogen signaling and growth (2009), Plant J., 58, 376-387.
[Pleskot 2010] Pleskot, R.; Potocky, M.; Pejchar, P.; Linek, J.; Bezvoda, R.; Martinec, J.; Valentova, O.; Novotna, Z.; Zarsky, V. Mutual regulation of plant phospholipase D and the actin cytoskeleton (2010), Plant J., 62, 494-507.
[Taniguchi 2010] Taniguchi, Y.Y.; Taniguchi, M.; Tsuge, T.; Oka, A.; Aoyama, T. Involvement of Arabidopsis thaliana phospholipase Dzeta2 in root hydrotropism through the suppression of root gravitropism (2010), Planta, 231, 491-497.
[Ma 2010] Ma, W.N.; Park, S.Y.; Han, J.S. Role of phospholipase D1 in glucose-induced insulin secretion in pancreatic beta cells (2010), Exp. Mol. Med., 42, 456-464.
[Jaafar 2011] Jaafar, R.; Zeiller, C.; Pirola, L.; Di Grazia, A.; Naro, F.; Vidal, H.; Lefai, E.; Nemoz, G. Phospholipase D regulates myogenic differentiation through the activation of both mTORC1 and mTORC2 complexes (2011), J. Biol. Chem., 286, 22609-22621.
[Lavieri 2010] Lavieri, R.R.; Scott, S.A.; Selvy, P.E.; Kim, K.; Jadhav, S.; Morrison, R.D.; Daniels, J.S.; Brown, H.A.; Lindsley, C.W. Design, synthesis, and biological evaluation of halogenated N-(2-(4-oxo-1-phenyl-1,3,8-triazaspiro[4.5]decan-8-yl)ethyl)benzamides: discovery of an isoform-selective small molecule phospholipase D2 inhibitor (2010), J. Med. Chem., 53, 6706-6719.
[Moreno-Perez 2010] Moreno-Perez, A.J.; Martinez-Force, E.; Garces, R.; Salas, J.J. Phospholipase Dalpha from sunflower (Helianthus annuus): cloning and functional characterization (2010), J. Plant Physiol., 167, 503-511.
[Abdelkafi 2011] Abdelkafi, S.; Abousalham, A. Kinetic study of sunflower phospholipase Dalpha: Interactions with micellar substrate, detergents and metals (2011), Plant Physiol. Biochem., 49, 752-757.
[Brandenburg 2014] Brandenburg, L.O.; Pufe, T.; Koch, T. Role of phospholipase d in G-protein coupled receptor function (2014), Membranes, 4, 302-318.
[Thakur 2016] Thakur, R.; Panda, A.; Coessens, E.; Raj, N.; Yadav, S.; Balakrishnan, S.; Zhang, Q.; Georgiev, P.; Basak, B.; Pasricha, R.; Wakelam, M.; Ktistakis, N.; Raghu, P. Phospholipase D activity couples plasma membrane endocytosis with retromer dependent recycling (2016), eLife, 5, e18515 .
[Novak 2018] Novak, D.; Vadovic, P.; Ovecka, M.; Samajova, O.; Komis, G.; Colcombet, J.; Samaj, J. Gene expression pattern and protein localization of Arabidopsis phospholipase D alpha 1 revealed by advanced light-sheet and super-resolution microscopy (2018), Front. Plant Sci., 9, 371 .
[Zhu 2015] Zhu, M.; Zou, J.; Li, T.; OBrien, S.A.; Zhang, Y.; Ogden, S.; Zhang, W. Differential roles of phospholipase D proteins in FcepsilonRI-mediated signaling and mast cell function (2015), J. Immunol., 195, 4492-4502 .